Glycogen biosynthesis in Nitrosomonas europaea (strain ATCC 19718 / CIP 103999 / KCTC 2705 / NBRC 14298)

Class: Glycan biosynthesis

Member: Glycogen synthase, gene glgA (NE2264), UniProt Q82SP3, EC 2.4.1.21
  [(1->4)-alpha-D-glucosyl](n) + ADP-alpha-D-glucose = [(1->4)-alpha-D-glucosyl](n+1) + ADP + H(+) [RHEA:18189]
  Function: Synthesizes alpha-1,4-glucan chains using ADP-glucose.
  Evidence for the pathway: by sequence model
Member: 1,4-alpha-glucan branching enzyme GlgB, gene glgB (NE2029), UniProt Q81ZU6, EC 2.4.1.18
  Transfers a segment of a (1->4)-alpha-D-glucan chain to a primary hydroxy group in a similar glucan chain.
  Function: Catalyzes the formation of the alpha-1,6-glucosidic linkages in glycogen by scission of a 1,4-alpha-linked oligosaccharide from growing alpha-1,4-glucan chains and the subsequent attachment of the oligosaccharide to the alpha-1,6 position.
  Evidence for the pathway: by sequence model
Member: Glucose-1-phosphate adenylyltransferase, gene glgC (NE2030), UniProt Q82T88, EC 2.7.7.27
  alpha-D-glucose 1-phosphate + ATP + H(+) = ADP-alpha-D-glucose + diphosphate [RHEA:12120]
  Evidence for the pathway: by sequence model
